Regulator: GLMP (glycosylated lysosomal membrane protein)
Species: Homo sapiens
Database: CollecTRI2
Regulator class: DNA-binding transcription factor
Content: signed links from curated resources and from text mining of abstracts (ExTRI2); counts in brackets are statements of an increase or a decrease

Activated targets (2):
- MFSD1 (major facilitator superfamily domain containing 1): ExTRI2; PMID 31661432
- GIMAP5 (GTPase, IMAP family member 5): ExTRI2; PMID 38055739

Targets with no sign in the literature, given a positive sign by the database's default rules (1):
- RBP1 (retinol binding protein 1): ExTRI2; PMID 18021396
